# K2P18.1
Class: voltage-gated ion channel
Family: Two-pore domain potassium channels  (K2P)
Genes: human KCNK18; mouse Kcnk18; rat Kcnk18

Ligands:
- Endogenous: arachidonic acid (inhibitor, non-selective; human; studied at 10-50 µM; PMID 12754259)
- Approved drug: quinidine (channel blocker)
- Approved drug: quinine (channel blocker)
- Ba2+ (channel blocker)